Ortholog: trefoil factor 1
KEGG ortholog K22456
Symbol: TFF1

Pathways:
- Estrogen signaling pathway (map04915)

Genes in model organisms:
- Homo sapiens (human): TFF1
- Mus musculus (house mouse): Tff1
- Rattus norvegicus (rat): Tff1

References:
- Jakowlew SB et al. Sequence of the pS2 mRNA induced by estrogen in the human breast cancer cell line MCF-7. Nucleic Acids Res 12:2861-78 (1984) PMID:6324130
